plectin
KEGG ortholog K10388
Symbol: PLEC

[Pathways]
Cornified envelope formation (map04382)
Cytoskeleton in muscle cells (map04820)

[Diseases]
Epidermolysis bullosa simplex (H00584)
Epidermolysis bullosa, hemidesmosomal (H00585)
Limb-girdle muscular dystrophy (H00593)

[Functional classification]
KEGG Orthology (KO) > Brite Hierarchies > Protein families: signaling and cellular processes > Cytoskeleton proteins
Cytoskeleton proteins > Eukaryotic cytoskeleton proteins > Intermediate filaments > Intermediate filament-binding proteins

[Genes in model organisms]
Homo sapiens (human): PLEC
Mus musculus (house mouse): Plec
Rattus norvegicus (rat): Plec
Danio rerio (zebrafish): plecb, pleca

[References]
Koster J et al. Analysis of the interactions between BP180, BP230, plectin and the integrin alpha6beta4 important for hemidesmosome assembly. J Cell Sci 116:387-99 (2003) doi:10.1242/jcs.00241
